Pathway: L-phenylalanine degradation
Organism: Rhodopseudomonas palustris (strain BisB18)

Class: Amino-acid degradation

Sub-pathway: acetoacetate and fumarate from L-phenylalanine
Step 4 of 6: Homogentisate 1,2-dioxygenase, gene hmgA (RPC_0891), UniProt Q21AX5, EC 1.13.11.5
  homogentisate + O2 = 4-maleylacetoacetate + H(+) [RHEA:15449]
  Cofactors: Fe cation
  Evidence for the pathway: by sequence model
